D-Mannose 6-phosphate = D-Fructose 6-phosphate ( Fructose and Mannose metabolism )

Organism: Homo sapiens
Source: INOH (Pathway Commons 12) MI0020453

Steps:

(1) Isomerization
Inputs: D-Mannose 6-phosphate
Outputs: D-Fructose 6-phosphate
Reversible.
Takes place in: cell
Catalysed by: MPI
Follows, from another pathway: D-Mannose 1-phosphate = D-Mannose 6-phosphate ( Fructose and Mannose metabolism )

Members (1): MPI